Type: complex
Organism: Homo sapiens

Curated causal relations that act on it:
- SFR1 (Swi5-dependent recombination DNA repair protein 1 homolog) is a component of [this complex].
  Evidence (PMID 21252223; Homo sapiens): Here, we identify and characterize the human SWI5-MEI5 (C9orf119-C10orf78) complex. We showed that SWI5 and MEI5 form a stable complex in vitro and in vivo. The C-terminal Swi5 domain of SWI5 and the middle coiled-coil region of MEI5 dictate this conserved interaction. In addition, SWI5-MEI5 directly interacts with RAD51 in vitro.
- SWI5 (DNA repair protein SWI5 homolog) is a component of [this complex].
  Evidence (PMID 21252223; Homo sapiens): Here, we identify and characterize the human SWI5-MEI5 (C9orf119-C10orf78) complex. We showed that SWI5 and MEI5 form a stable complex in vitro and in vivo. The C-terminal Swi5 domain of SWI5 and the middle coiled-coil region of MEI5 dictate this conserved interaction. In addition, SWI5-MEI5 directly interacts with RAD51 in vitro.

Regulated entity: SWI5-SFR1 recombination accessory factor complex
Identifier: SIGNOR-C704
Members: SWI5, SFR1